Retina homeostasis enabled by cntnap5a and cntnap5b Drer
Organism: Danio rerio, Rattus norvegicus
Type: Gene Ontology causal activity model

Activities:
1. activity of cntnap5a [genetic interaction: PMID 39637236]
   is causally upstream of or within retina homeostasis [genetic interaction: PMID 39637236]

2. activity of Cntnap5b [genetic interaction: PMID 39637236]
   is causally upstream of or within retina homeostasis [genetic interaction: PMID 39637236]

Gene products: Cntnap5b, cntnap5a